Automatic matches of the figure's words to Homo sapiens gene names (unchecked): SMAD2, TGFB1, TES, ZEB2, MMP9, COL1A2, COL3A1

Caption: Hypothetical contribution of EMT to the pathophysiology of pSS. Upon stimuli such as inflammation (IL-6, IL-17 and IL-22), several signaling pathways become activated in normal SGEC present in salivary glands. These EMT signaling pathways culminate with the production of several EMT-related TFs such as SNAI1, ZEB1 and ETS1 leading to the acquisition of mesenchymal features. This results in salivary gland fibrosis with the appearance of spindle-shaped morphology of SGEC together with the expression of mesenchymal markers such as vimentin, podoplanin, MMP9 and several collagen types. Abbreviations: ADAMTS: A Disintegrin And Metalloproteinase with Thrombospondin Motifs; COL3A1: collagen type III Alpha 1 chain; EMT: epithelial-mesenchymal transition; ERK: extracellular signal–regulated kinase; IL: interleukin; iSGEC: immortalized SGEC; MMPs: matrix metalloproteases; SGEC: salivary gland epithelial cells; SMAD: homolog of the Drosophila protein, mothers against decapentaplegic (Mad) and the Caenorhabditis elegans protein Sma; SNAI1: Snail family transcriptional repressor; SS: Sjögren’s syndrome; TFs: transcription factors; TGF-β: transforming growth factor-β; ZEB2: zinc finger e-box binding homeobox 2. Created with Biorender.com (accessed on 20 August 2023).
Paper: Involvement of Epithelial-Mesenchymal Transition (EMT) in Autoimmune Diseases. Julie Sarrand, et al. Int J Mol Sci. 2023 Oct;24(19):14481. PMC10572663, F4
Pathway figure: Hypothetical contribution of EMT to the pathophysiology of pSS
